Characterised fungal biosynthetic genes: UCS1025A (FunBGCs)

Organism: Acremonium sp. KY4917

Genes, in cluster order
- ucsE (QBC88149.1): short-chain dehydrogenase/reductase UcsE